Curated chemical-gene interactions, Comparative Toxicogenomics Database
Organism: Mus musculus

The compound results in increased expression of mRNA:
- Cbl (PMID 16301331)
- Fshb (PMID 16675544)

The compound results in decreased expression of mRNA:
- Lhb (PMID 16675544)

Interactions in context:
- AR protein promotes the reaction [the compound results in increased expression of FSHB mRNA] (PMID 16675544)
- the compound inhibits the reaction [Ketoconazole results in decreased expression of DRD4 mRNA] (PMID 19587329)
- the compound inhibits the reaction [Ketoconazole results in decreased expression of EPPIN mRNA] (PMID 19587329)
- the compound inhibits the reaction [Ketoconazole results in decreased expression of GPD1 mRNA] (PMID 19587329)
- the compound inhibits the reaction [Ketoconazole results in decreased expression of RHOX5 mRNA] (PMID 19587329)

Compound: Metribolone (MeSH D015741)
